EC 2.3.1.18: galactoside O-acetyltransferase

Other names: thiogalactoside acetyltransferase
Class: Transferases (EC 2.-.-.-) > Acyltransferases (EC 2.3.-.-) > Transferring groups other than amino-acyl groups (EC 2.3.1.-)
Reaction catalysed:
- a beta-D-galactoside + acetyl-CoA = a 6-acetyl-beta-D-galactoside + CoA
Rhea reactions: a beta-D-galactoside + acetyl-CoA = a 6-acetyl-beta-D-galactoside + CoA (RHEA:15713)
Comments:
- Acts on thiogalactosides and phenylgalactoside.

Swiss-Prot proteins (2 in 2 organisms):
- Escherichia coli (strain K12): lacA (P07464)
- Lactococcus lactis subsp. lactis (strain IL1403) (Streptococcus lactis): lacA (P52984)
